# myogenic factor 6
KEGG ortholog K18485
Symbol: MYF6, MRF4

Genes in model organisms
Homo sapiens (human): MYF6
Mus musculus (house mouse): Myf6
